RGS19 (regulator of G-protein signaling 19)
Signalling relations curated in SPIKE. Organism: Homo sapiens.

- Upstream: MYC inhibits (-) RGS19 by transcription regulation. MYC putative target genes [Zeller 2006, PMID 17093053]
- Interacts with: GNAI2 (Y2H) [PMID 8524874, 17145710]